Organism: Escherichia coli K-12 MG1655
Source: sRNATarBase 3

Activated targets (1):
- ompA, outer membrane protein A: mRNA target, target positions -22..-8; sRNA positions 37..50

Repressed targets (1):
- ompC, outer membrane porin C: mRNA target, target positions -31..-1; sRNA positions 30..55

Small RNA: rseX
Regulator gene: ncRNA
